ModelSEED model template for microbial. Each reaction is followed by the functional roles that bring it into a model.

S-Adenosyl-L-methionine + Demethylmenaquinones <=> S-Adenosyl-homocysteine + H+ + Menaquinones (rxn21179; gapfilling)
H2O + 4-Carboxy-2-hydroxy-6-methoxy-6-oxohexa-2,4-dienoate <=> H+ + Methanol + CPD-185 (rxn21198; gapfilling)
H2O + 4-[2-(5-Carboxy-2-hydroxy-3-methoxyphenyl)-2-oxoethylidene]-2-hydroxy-2-pentenedioate => H+ + 5-Carboxyvanillic acid + 4-carboxy-2-hydroxypenta-2,4-dienoate (rxn21201; gapfilling)
NAD + (-)-(alphaS,betaR)-GGE <=> NADH + H+ + (-)-(betaR)-MPHPV (rxn21202; gapfilling)
NAD + (+)-(alphaR,betaS)-GGE <=> NADH + H+ + (+)-(betaS)-MPHPV (rxn21203; gapfilling)
NAD + (-)-(alphaR,betaR)-GGE <=> NADH + H+ + (-)-(betaR)-MPHPV (rxn21204; gapfilling)
NAD + (+)-(alphaS,betaS)-GGE <=> NADH + H+ + (+)-(betaS)-MPHPV (rxn21205; gapfilling)
NAD + 3-Methoxy-4-hydroxyphenylethyleneglycol <=> NADH + H+ + 3-Methoxy-4-hydroxyphenylglycolaldehyde (rxn21217; gapfilling)
H+ + archaetidylserine => CO2 + archaetidylethanolamine (rxn21234; gapfilling)
ATP + D-myo-Inositol 4,5-bisphosphate => ADP + H+ + Ins(1,4,5)P3 (rxn21251; gapfilling)
H2O + Myo-inositol-monophosphates <=> Phosphate + L-Inositol (rxn21252; gapfilling)
H2O + L-myo-Inositol 5-phosphate <=> Phosphate + L-Inositol (rxn21253; gapfilling)
H2O + 1D-myo-inositol (6)-monophosphate <=> Phosphate + L-Inositol (rxn21254; gapfilling)
H2O + Inositol 1,3,4-trisphosphate <=> Phosphate + Inositol 1,3-bisphosphate (rxn21261; gapfilling)
CoA + VC0771-MONOMER <=> Adenosine 3-5-bisphosphate + CPLX-7944 (rxn21293; gapfilling)
O2 + H+ + Cadaverine => H2O + 1-amino-5-hydroxyaminopentane (rxn21294; gapfilling)
4 H+ + 5 Malonyl-CoA => H2O + 5 CoA + 5 CO2 + 5,7-dihydroxy-2-methylchromone (rxn21299; gapfilling)
dimethyl diselenide => Selenocysteine (rxn21338; gapfilling)
H2O + O2 + Nitroalkanes <=> H2O2 + H+ + Nitrite + Aldehydes-Or-Ketones (rxn21341; gapfilling)
1-4-Dihydroxy-2-naphthoate + TRANS-POLYISOPRENYL-PP <=> CO2 + PPi + Demethylmenaquinols (rxn21342; gapfilling)
H+ + all-trans-Hexaprenyl diphosphate + 1-4-Dihydroxy-2-naphthoate => CO2 + PPi + DMKH2-6 (rxn21344; gapfilling)
H2O + DNA-with-mismatch <=> Uracil + DNA-containing-abasic-Sites (rxn21350; gapfilling)
H2O + DNA-with-mismatch <=> Thymine + DNA-containing-abasic-Sites (rxn21351; gapfilling)
(5R)-5,6-dihydro-5-(thymidin-7-yl)thymidine (in DNA) <=> thymidylyl-(3'-5')-thymidylate (in DNA) (rxn21352; gapfilling)
H2O + NADP + 3,4-dehydroadipyl-CoA semialdehyde <=> NADPH + 2 H+ + 3,4-Didehydroadipyl-CoA (rxn21354; gapfilling)
2 H2O + 2,3-Dihydro-2,3-dihydroxybenzoyl-CoA <=> Formate + H+ + 3,4-dehydroadipyl-CoA semialdehyde (rxn21355; gapfilling)
O2 + Melatonin + Reduced-Flavoproteins <=> H2O + H+ + 6-Hydroxymelatonin + Oxidized-Flavoproteins (rxn21357; gapfilling)
O2 + Melatonin + Reduced-Flavoproteins <=> H2O + Formaldehyde + H+ + N-Acetylserotonin + Oxidized-Flavoproteins (rxn21358; gapfilling)
Se-Methylselenocysteine <=> dimethyl diselenide (rxn21363; gapfilling)
H2O + Melatonin => Acetate + 5-MeOT (rxn21367; gapfilling)
H2O + Formyl-N-acetyl-5-methoxykynurenamine <=> Formate + H+ + AMK (rxn21374; gapfilling)
UDP + 1-6-Galactofuran => UDP-D-galacto-1,4-furanose + 1-5-Galactofuran (rxn21376; gapfilling)
H2O2 + phenoxy radical VIII => H2O + H+ + phenoxy radical VI (rxn21390; gapfilling)
H2O + Hispidol => phenoxy radical VIII (rxn21391; gapfilling)
nu-Carrageenan <=> 2 Sulfate + 2 H+ + iota-Carrageenan (rxn21398; gapfilling)
O2 + mu-Carrageenan <=> 2 Sulfate + 2 H+ + kappa-Carrageenan (rxn21399; gapfilling)
NAD + D-arabitol 5-phosphate <=> NADH + H+ + D-Ribulose5-phosphate (rxn21404; gapfilling)
1-6-alpha-D-glucan <=> Cycloisomaltooligosaccharides (rxn21405; gapfilling)
Protein-with-sequence-TSAVLQSGFRK-NH2 <=> Protein-with-sequence-SGFRK-NH2 + Protein-with-sequence-TSAVLQ (rxn21428; gapfilling)
RNA-DNA-hybrids <=> DNA-Holder + RNA-Holder (rxn21432; gapfilling)
Protein-with-sequence-SGVTFQGKFKK <=> Protein-with-sequence-GKFKK + Protein-with-sequence-SGVFTQ (rxn21433; gapfilling)
SQNYPIVQ-Cleavage-Sites <=> Mature-P17-Matrix + P24-Capsid-Proteins (rxn21434; gapfilling)
CPD-12106 + Protein-with-LPXTG-motif <=> Glycine + CPD-12107 (rxn21435; gapfilling)
D-Galacturonate 1-phosphate => UDPgalacturonate (rxn21436; gapfilling)
CPD-12106 + Protein-with-NXTN-motif <=> Glycine + CPD-12109 (rxn21437; gapfilling)
H2O + D-Galacturonate 1-phosphate <=> Phosphate + D-Galacturonate (rxn21438; gapfilling)
cis-enol-3-oxomelilotoyl-CoA => CoA + 4-coumarinol (rxn21459; gapfilling)
PqqA-Proteins <=> 2 H+ + PqqA-Proteins-with-linked-Glu-Tyr (rxn21461; gapfilling)
2-amino-4-[3-(2-amino-2-carboxylatoethyl)-6-oxocyclohexa-1,4-dien-1-yl]pentanedioate => 2-amino-4-[5-(2-amino-2-carboxylatoethyl)-2-hydroxyphenyl]pentanedioate (rxn21463; gapfilling)
2-amino-4-[3-(2-amino-2-carboxylatoethyl)-6-oxocyclohexa-1,4-dien-1-yl]pentanedioate => H2O + H+ + 6-(2-amino-2-carboxylatoethyl)-1,2,3,4-tetrahydroquinoline-2,4-dicarboxylate (rxn21464; gapfilling)
D-Proline + Acceptor <=> H+ + 1-Pyrroline-2-carboxylate + Donor-H2 (rxn21469; gapfilling)
NADH + 2 Ferrihemoglobins <=> NAD + 2 Ferrohemoglobins (rxn21477; gapfilling)
Methanol + 26,27-dehydrozymosterol => 24-alkyl sterol 2 (rxn21491; gapfilling)
Methanol + 26,27-dehydrozymosterol => 24-alkyl sterol 3 (rxn21492; gapfilling)
H2O + Hydantoin <=> H+ + N-carbamoyl glycine (rxn21498; gapfilling)
NAD + 3-(4-hydroxyphenyl)-3-hydroxy-propanoyl-CoA <=> NADH + H+ + 3-(4-hydroxyphenyl)-3-keto-propanoyl-CoA (rxn21572; gapfilling)
(1E,6E)-1-(4-hydroxyphenyl)-7-phenylhepta-1,6-diene-3,5-dione + 2 Donor-H2 <=> H2O + 2 Acceptor + (4E,6E)-1-(4-hydroxyphenyl)-7-phenylhepta-4,6-dien-3-one (rxn21579; gapfilling)
3 S-Adenosyl-L-methionine + N1,N5,N10-Tricaffeoyl spermidine <=> 3 S-Adenosyl-homocysteine + 3 H+ + N1,N5,N10-Triferuloyl spermidine (rxn21586; gapfilling)
3-hydroxy-3-phenyl propionic acid <=> Acetate + Benzaldehyde (rxn21594; gapfilling)
H2O + Peptidoglycans <=> Acetate + Deacetylated-Peptidoglycan (rxn21611; gapfilling)
H2O2 + 2 N-(4-Guanidinobutyl)-4-hydroxycinnamide => 2 H2O + Hordatine A (rxn21613; gapfilling)
2 H2O + triglyceride estolide => 2 H+ + 2 ddca + lesquerella oil (rxn21620; gapfilling)
H2O + 3 Oleate => CO2 + H+ + estolide (rxn21624; gapfilling)
Xylitol + NAD-P-OR-NOP <=> H+ + D-Xylose + NADH-P-OR-NOP (rxn21627; gapfilling)
NADPH + H+ + 10-Hydroxydecanoate => H2O + NADP + Decanoate (rxn21637; gapfilling)
CMP-KDO + kdo2-lipid iva => CMP + H+ + alpha-Kdo-(2->4)-alpha-Kdo-(2->4)-alpha-Kdo-(2->6)-lipid IVA (rxn21638; gapfilling)
H2O + GlcNAc-(1->4)-MurNAc(oyl-L-Ala-gamma-D-iGln-L-Lys-D-Ala-D-Ala)-diphosphoundecaprenol => NH3 + GlcNAc-(1->4)-MurNAc(oyl-L-Ala-gamma-D-Glu-L-Lys-D-Ala-D-Ala)-diphosphoundecaprenol (rxn21650; gapfilling)
H2O + N-acetylmuramoyl-L-alanyl-D-isoglutaminyl-N-(beta-D-asparaginyl)-L-lysyl-D-alanine-diphosphoundecaprenyl-N-acetylglucosamine => NH3 + N-acetylmuramoyl-L-alanyl-D-isoglutaminyl-N-(beta-D-asparatyl)-L-lysyl-D-alanine-diphosphoundecaprenyl-N-acetylglucosamine (rxn21654; gapfilling)
H2O + GlcNAc-(1->4)-MurNAc(oyl-L-Ala-gamma-D-iGln-L-Lys-D-Ala)-diphosphoundecaprenol => NH3 + N-acetylmuramoyl-L-alanyl-D-glutamyl-L-lysyl-D-alanine-diphosphoundecaprenyl-N-acetylglucosamine (rxn21656; gapfilling)
S-Adenosyl-L-methionine + eEF-2-Histidines <=> 2 H+ + 5-Methylthioadenosine + 2-(3-Carboxy-3-aminopropyl)-L-histidine (rxn21736; gapfilling)
H2O + 16alpha, 17-epoxy GA4 => 16, 17-dihydro-16alpha, 17-dihydroxy GA4 (rxn21774; gapfilling)
H2O + 16alpha, 17-epoxy GA12 => 16, 17-dihydro-16alpha, 17-dihydroxy GA12 (rxn21775; gapfilling)
H2O + 16alpha, 17-epoxy GA9 => 16, 17-dihydro-16alpha, 17-dihydroxy GA9 (rxn21776; gapfilling)
3 H2O + 2 H+ + Ergotamine => L-Alanine + L-Phenylalanine + L-Proline + Lysergic acid (rxn21781; gapfilling)
7',9'-cis-lycopene <=> Lycopene (rxn21785; gapfilling)
O2 + 2 H+ + DHICA => 2 H2O + 5,6-Indolequinone-2-carboxylic acid (rxn21787; gapfilling)
H2O + NADP + (Z)-Phenylacetaldehyde oxime <=> NADPH + H+ + 2-phenylacetonitrile oxide (rxn21793; gapfilling)
H2O + NADP + (Z)-3-indoleacetaldoxime <=> NADPH + H+ + indole-3-acetonitrile oxide (rxn21795; gapfilling)
H2O + NADP + 4-Methylthiobutanaldoxime <=> NADPH + H+ + 4-methylthiobutanonitrile oxide (rxn21796; conditional)
H2O + NADP + 5-Methylthiopentanaldoxime <=> NADPH + H+ + 5-methylthiopentanonitrile oxide (rxn21798; conditional)
H2O + NADP + 6-Methylthiohexanaldoxime <=> NADPH + H+ + 6-methylthiohexanonitrile oxide (rxn21800; conditional)
H2O + NADP + 7-Methylthioheptanaldoxime <=> NADPH + H+ + 7-methylthioheptanonitrile oxide (rxn21802; conditional)
H2O + NADP + 8-Methylthiooctanaldoxime <=> NADPH + H+ + 8-methylthiooctanonitrile oxide (rxn21804; gapfilling)
H2O + NADP + 9-Methylthiononanaldoxime <=> NADPH + H+ + 9-methylthiononanonitrile oxide (rxn21806; conditional)
GSH + 2-phenylacetonitrile oxide <=> H2O + S-[(Z)-Phenylacetohydroximoyl]-L-glutathione (rxn21809; gapfilling)
GSH + indole-3-acetonitrile oxide <=> H2O + indole-3-acetohydroximoyl-glutathione (rxn21810; gapfilling)
GSH + 4-methylthiobutanonitrile oxide <=> H2O + 4-methylthiobutylhydroximoyl-glutathione (rxn21811; gapfilling)
GSH + 5-methylthiopentanonitrile oxide <=> H2O + 5-methylthiopentylhydroximoyl-glutathione (rxn21812; gapfilling)
GSH + 6-methylthiohexanonitrile oxide <=> H2O + 6-methylthiohexylhydroximoyl-glutathione (rxn21813; gapfilling)
GSH + 7-methylthioheptanonitrile oxide <=> H2O + 7-methylthioheptylhydroximoyl-glutathione (rxn21814; gapfilling)
GSH + 8-methylthiooctanonitrile oxide <=> H2O + 8-methylthiooctylhydroximoyl-glutathione (rxn21815; gapfilling)
GSH + 9-methylthiononanonitrile oxide <=> H2O + 9-methylthiononylhydroximoyl-glutathione (rxn21816; gapfilling)
Digalacturonate => D-Galacturonate + 5-keto-4-deoxyuronate (rxn21843; gapfilling)
H2O + trigalacturonate => D-Galacturonate + 4-(4-Deoxy-alpha-D-gluc-4-enuronosyl)-D-galacturonate (rxn21844; gapfilling)
NAD + Cholate <=> NADH + H+ + 3-dehydrocholate (rxn21854; gapfilling)
2 Melitose <=> Sucrose + mediose (rxn21871; gapfilling)
H+ + perchlorate + Donor-H2 <=> 2 H2O + Chlorite + Acceptor (rxn21889; gapfilling)
NADH + O2 + H+ + Diphenylamine => NAD + Catechol + Aniline (rxn21893; gapfilling)
D-mannitol, 1-(dihydrogenphosphate) + NAD-P-OR-NOP <=> H+ + beta-D-Fructose 6-phosphate + NADH-P-OR-NOP (rxn21895; gapfilling)
O2 + H+ + Carbazole + NADH-P-OR-NOP <=> 2'-Aminobiphenyl-2,3-diol + NAD-P-OR-NOP (rxn21900; gapfilling)
H2O + S-benzyl-L-cysteine sulfoxide <=> NH3 + Pyruvate + PMSA (rxn21911; gapfilling)
NADPH + O2 + H+ + Pratensein => 2 H2O + NADP + 5-hydroxy-pseudobaptigenin (rxn21929; gapfilling)
H2O + Keratan-Gal-6S <=> Sulfate + H+ + Keratan-galactose (rxn21955; gapfilling)
H2O + Keratan-sulfate-NAcGlcN6S <=> Sulfate + H+ + Keratan-sulfate-NAcGlc (rxn21959; gapfilling)
Chondroitin-Sulfate-C <=> 4-Deoxy-beta-D-gluc-4-enuronosyl-(1,3)-N-acetyl-D-galactosamine 6-sulfate (rxn21962; gapfilling)
S-Adenosyl-L-methionine + 23S-rRNA-guanine-745 <=> S-Adenosyl-homocysteine + H+ + 23S-rRNA-N1-methylguanine745 (rxn21963; gapfilling)
S-Adenosyl-L-methionine + 23S-rRNA-guanine-2445 <=> S-Adenosyl-homocysteine + H+ + 23S-RRNA-N2-METHYLGUANINE2445 (rxn21964; gapfilling)
S-Adenosyl-L-methionine + 16S-rRNA-guanine-1207 <=> S-Adenosyl-homocysteine + H+ + 16S-rRNA-N2-methylguanine1207 (rxn21965; gapfilling)
S-Adenosyl-L-methionine + 16S-rRNA-guanine-527 <=> S-Adenosyl-homocysteine + 16S-rRNA-N7-methylguanine527 (rxn21966; gapfilling)
S-Adenosyl-L-methionine + 27S-pre-rRNA-guanosine-2992 <=> S-Adenosyl-homocysteine + 27S-pre-rRNA-2-O-methylguanosine2922 (rxn21968; gapfilling)
2 S-Adenosyl-L-methionine + 23S-rRNA-adenine-2503 <=> S-Adenosyl-homocysteine + L-Methionine + 5'-Deoxyadenosine + 23S-rRNA-2-methyladenine2503 (rxn21969; gapfilling)
S-Adenosyl-L-methionine + 23S-rRNA-guanine-2551 <=> S-Adenosyl-homocysteine + H+ + 23S-rRNA-2-O-methylguanosine2251 (rxn21971; gapfilling)
S-Adenosyl-L-methionine + 23S-rRNA-cytidine-2498 <=> S-Adenosyl-homocysteine + H+ + 23S-rRNA-2-O-methylcytidine2498 (rxn21972; gapfilling)
S-Adenosyl-L-methionine + 16S-rRNA-cytosine967 <=> S-Adenosyl-homocysteine + H+ + 16S-rRNA-5-O-methylcytosine967 (rxn21973; gapfilling)
S-Adenosyl-L-methionine + 23S-rRNA-pseudouridine1915 <=> S-Adenosyl-homocysteine + H+ + 23S-rRNA-N3-methylpseudouridine1915 (rxn21974; gapfilling)
S-Adenosyl-L-methionine + 16S-rRNA-cytosine1407 <=> S-Adenosyl-homocysteine + H+ + 16S-rRNA-5-O-methylcytosine1407 (rxn21975; gapfilling)
S-Adenosyl-L-methionine + 16S-rRNA-guanine-1405 <=> S-Adenosyl-homocysteine + 16S-rRNA-7-methylguanine1405 (rxn21976; gapfilling)
S-Adenosyl-L-methionine + 16S-rRNA-adenine1408 <=> S-Adenosyl-homocysteine + 16S-rRNA-N1-methyladenine1408 (rxn21977; gapfilling)
S-Adenosyl-L-methionine + 23S-rRNA-adenine-1618 <=> S-Adenosyl-homocysteine + H+ + 23S-rRNA-N6-methyladenine1618 (rxn21978; gapfilling)
2 S-Adenosyl-L-methionine + 23S-rRNA-adenine-2085 <=> 2 S-Adenosyl-homocysteine + 2 H+ + 23S-rRNA-N6-dimethyladenine2085 (rxn21979; gapfilling)
S-Adenosyl-L-methionine + 16S-rRNA-uracil1498 <=> S-Adenosyl-homocysteine + H+ + 16S-rRNA-N3-methyluracil1498 (rxn21980; gapfilling)
S-Adenosyl-L-methionine + 23S-rRNA-guanine-748 <=> S-Adenosyl-homocysteine + H+ + 23S-rRNA-N1-methylguanine748 (rxn21981; gapfilling)
S-Adenosyl-L-methionine + 23S-rRNA-uracil-747 <=> S-Adenosyl-homocysteine + H+ + 23S-rRNA-5-methyluracil747 (rxn21982; gapfilling)
S-Adenosyl-L-methionine + 23S-rRNA-uracil-1939 <=> S-Adenosyl-homocysteine + H+ + 23S-rRNA-5-methyluracil1939 (rxn21983; gapfilling)
S-Adenosyl-L-methionine + 23S-rRNA-cytosine-1962 <=> S-Adenosyl-homocysteine + H+ + 23S-rRNA-5-methylcytosine1962 (rxn21984; gapfilling)
(nothing) => 4-Deoxy-beta-D-gluc-4-enuronosyl-(1,3)-N-acetyl-D-galactosamine 6-sulfate (rxn21993; gapfilling)
H2O + Chondroitin-sulfates <=> Chondroitin-sulfate-disaccharides (rxn21996; gapfilling)
H2O + N-ACETYL-D-GALACTOSALAMINYL-R <=> N-Acetyl-beta-D-galactosamine + Glycans (rxn21998; gapfilling)
4 S-Adenosyl-L-methionine + 16S-rRNA-adenine1518-adenine1519 <=> 4 S-Adenosyl-homocysteine + 4 H+ + 16S-rRNA-N6-dimethyladenine1518-1519 (rxn22006; gapfilling)
4 S-Adenosyl-L-methionine + 18S-rRNA-adenine1779-adenine1780 <=> 4 S-Adenosyl-homocysteine + 4 H+ + 18S-rRNA-N6-dimethyladenine1779-1780 (rxn22007; gapfilling)
S-Adenosyl-L-methionine + 23S-rRNA-guanine-1835 <=> S-Adenosyl-homocysteine + H+ + 23S-rRNA-N2-methylguanine1835 (rxn22008; gapfilling)
S-Adenosyl-L-methionine + 16S-rRNA-cytidine1402 <=> S-Adenosyl-homocysteine + H+ + 16S-rRNA-2-O-methylcytidine1402 (rxn22009; gapfilling)
S-Adenosyl-L-methionine + 16S-rRNA-cytidine1402 <=> S-Adenosyl-homocysteine + H+ + 16S-rRNA-N4-methylcytidine1402 (rxn22010; gapfilling)
6 H2O + O2 + 4 Manganese(3+) <=> 12 H+ + 4 Manganese(IV) oxide (rxn22016; gapfilling)
O2 + 4 Mn2+ + 4 H+ <=> 2 H2O + 4 Manganese(3+) (rxn22017; gapfilling)
O2 + Spirilloxanthin + Reduced-ferredoxins => H2O + 2-Ketospirilloxanthin + Oxidized-ferredoxins (rxn22020; gapfilling)
2 3-(8'Z,11' E,13' Z-pentadecatrienyl )catechol => 2 H+ + 14'-(3,4-dihydroxy-5'-alkenyl) phenyl-3-[9'E,11' E,13' Z-pentacatrienl]catechol (rxn22024; gapfilling)
O2 + 2 3-(8'Z,11' E,13' Z-pentadecatrienyl )catechol => H2O + 8'-(3,4-dihydroxy-5-alkenyl)phenyl-3-[9'E,11'E-pentadecatrienyl]catechol (rxn22032; gapfilling)
H2O + 2-amino-4-({1-[(carboxymethyl)carbamoyl]-2-{[cyano(1H-indol-3-yl)methyl]sulfanyl}ethyl}carbamoyl)butanoic acid <=> Glycine + 2-amino-4-[(1-carboxy-2-{[cyano(1H-indol-3-yl)methyl]sulfanyl}ethyl)carbamoyl]butanoic acid (rxn22034; gapfilling)
H2O + 2-amino-4-[(1-carboxy-2-{[cyano(1H-indol-3-yl)methyl]sulfanyl}ethyl)carbamoyl]butanoic acid <=> L-Glutamate + 2-amino-3-{[cyano(1H-indol-3-yl)methyl]sulfanyl}propanoic acid (rxn22035; gapfilling)
ATP + CoA + Sulfoacetate => PPi + AMP + Sulfoacetyl-CoA (rxn22042; gapfilling)
H2O + 2-Hydroxy-2,3-dihydrogenistein <=> 2 H+ + dibenzoylmethane (rxn22050; gapfilling)
IGFBP4 <=> 2 Peptides (rxn22053; gapfilling)
IGFBP5 <=> 2 Peptides (rxn22054; gapfilling)
RAD21-Cohesin-Subunits <=> 2 Peptides (rxn22055; gapfilling)
NAD-P-OR-NOP + n-Alkanals <=> H+ + Alk-2-enals + NADH-P-OR-NOP (rxn22056; gapfilling)
Beta-amyloid-precursor-proteins <=> Beta-cleaved-C-terminal-APP-Peptide + Beta-cleaved-soluble-APP (rxn22057; gapfilling)
Protein-S-farnesyl-L-cysteines <=> PROTEIN-C-TERMINAL-S-ETC-CYSTEINE + Peptides (rxn22058; gapfilling)
Aggrecan <=> Aggrecan-Cleavage-products (rxn22060; gapfilling)
Octadecanal + ACP + NAD-P-OR-NOP <=> 2 H+ + Stearoyl-[acyl-carrier protein] + NADH-P-OR-NOP (rxn22065; gapfilling)
H+ + CPD0-1551 + NADH-P-OR-NOP <=> Glycerol + NAD-P-OR-NOP (rxn22067; gapfilling)
NAD + chloroethylmalonyl-CoA <=> NADH + CO2 + 4-chloro-crotonyl-CoA (rxn22077; gapfilling)
Prephenate + Donor-H2 <=> Acceptor + Prephenic acid (rxn22078; gapfilling)
NADP + (S)-2,3-dihydroxypropane-1-sulfonate <=> NADPH + H+ + 2-oxo-3-hydroxy-propane-1-sulfonate (rxn22083; gapfilling)
Aliphatic-S-hydroxynitriles <=> HCN + Aliphatic-aldehydes-or-ketones (rxn22085; gapfilling)
Aromatic-S-hydroxynitriles <=> HCN + Aryl-Aldehyde (rxn22086; gapfilling)
Acceptor + RS-3-Sulfolactate <=> 3-Sulfopyruvate + Donor-H2 (rxn22089; gapfilling)
Very-Long-Chain-3-Hydroxyacyl-CoAs <=> H2O + Very-Long-Chain-Trans-23-Dehydroacyl-CoA (rxn22097; gapfilling)
(3R)-3-hydroxy-behenoyl-CoA <=> H2O + (2E)-docosenoyl-CoA (rxn22098; gapfilling)
(3R)-3-hydroxy-cerotoyl-CoA <=> H2O + (2E)-cerotenoyl-CoA (rxn22100; gapfilling)
streptothricin D acid => H2O + streptothricin D (rxn22106; gapfilling)
S-Adenosyl-L-methionine + 2-Methoxy-6-Polyprenyl-14-Benzoquinols <=> S-Adenosyl-homocysteine + H+ + 6Methoxy5Methyl2Polyprenyl14Benzoquinol (rxn22107; gapfilling)
S-Adenosyl-L-methionine + 34-Dihydroxy-5-Polyprenylbenzoates <=> S-Adenosyl-homocysteine + H+ + 3-Methoxy-4-Hydroxy-5-Polyprenylbenzoate (rxn22113; gapfilling)
S-Adenosyl-L-methionine + Demethylated-Ubiquinols <=> S-Adenosyl-homocysteine + H+ + Ubiquinols (rxn22118; gapfilling)
H2O + 2 H+ + (13E)-8alpha-hydroxylabda-13-en-15-yl diphosphate => PPi + labd-13-en-8alpha-,15 diol (rxn22127; gapfilling)
(13E)-8alpha-hydroxylabda-13-en-15-yl diphosphate => PPi + manoyl oxide (rxn22128; gapfilling)
(13E)-8alpha-hydroxylabda-13-en-15-yl diphosphate => PPi + 13-epi manoyl oxide (rxn22129; gapfilling)
CoA + (R)-3-Hydroxydecanoyl-[acyl-carrier protein] <=> ACP + (R)-3-hydroxydecanoyl-CoA (rxn22146; gapfilling)
(nothing) <=> (nothing) (rxn22163; gapfilling)
H2O2 + Reactive Blue 5 => 4 H+ + Phthalate + 2,2'-disulfonyl azobenzene + 3-[(4-amino-6-chloro-1,3,5-triazin-2-yl)amino]benzenesulfonate (rxn22164; gapfilling)
Fusicocca-2,10(14)-diene => diterpene glucoside (rxn22170; gapfilling)
NAD + D-Gulitol <=> NADH + H+ + L-Fructose (rxn22171; gapfilling)
NAD + D-Talitol <=> NADH + H+ + D-Psicose (rxn22172; gapfilling)
16S-rRNA-uridine516 <=> 16S-rRNA-pseudouridine516 (rxn22173; gapfilling)
23S-rRNA-uridine2457 <=> 23S-rRNA-pseudouridine2457 (rxn22174; gapfilling)
23S-rRNA-uridine2604 <=> 23S-rRNA-pseudouridine2604 (rxn22175; gapfilling)
23S-rRNA-uridine2605 <=> 23S-rRNA-pseudouridine2605 (rxn22176; gapfilling)
23S-rRNA-uridine1911-1915-1917 <=> 23S-rRNA-pseudouridine1911-1915-1917 (rxn22177; gapfilling)
23S-rRNA-uridine955-2504-2580 <=> 23S-rRNA-pseudouridine955-2504-2580 (rxn22178; gapfilling)
tRNA-uridine55 <=> tRNA-pseudouridine55 (rxn22179; gapfilling)
tRNA-uridine65 <=> tRNA-pseudouridine65 (rxn22180; gapfilling)
tRNA-uridine13 <=> tRNA-pseudouridine13 (rxn22181; gapfilling)
tRNA-uridine32 <=> tRNA-pseudouridine32 (rxn22182; gapfilling)
23S-rRNA-uridine746 <=> 23S-rRNA-pseudouridine746 (rxn22183; gapfilling)
S-Adenosyl-L-methionine + 23S-rRNA-uridine-2552 <=> S-Adenosyl-homocysteine + H+ + 23S-rRNA-2-O-methyluridine2552 (rxn22185; gapfilling)
NADPH + O2 + H+ + Isoflavones <=> H2O + NADP + 2-Hydroxyisoflavones (rxn22186; gapfilling)
Malonyl-CoA + Anthranilyl-CoA => 2 CoA + CO2 + 4-Hydroxy-2-quinolone (rxn22190; gapfilling)
S-Adenosyl-L-methionine + Cytosine-34-tRNA-Precursors <=> S-Adenosyl-homocysteine + H+ + 5-METHYLCYTOSINE-34-TRNA-PRECURSORS (rxn22194; gapfilling)
S-Adenosyl-L-methionine + Cytosine-38-in-tRNAs <=> S-Adenosyl-homocysteine + H+ + 5-Methylcytosine-38-in-tRNAs (rxn22195; gapfilling)
S-Adenosyl-L-methionine + Cytosine-40-tRNA-Precursors <=> S-Adenosyl-homocysteine + H+ + 5-Methylcytosine-40-tRNA-Precursors (rxn22196; gapfilling)
S-Adenosyl-L-methionine + Cytosine-48-tRNAs <=> S-Adenosyl-homocysteine + H+ + 5-Methylcytosine-48-tRNAs (rxn22197; gapfilling)
S-Adenosyl-L-methionine + Cytosine-49-tRNAs <=> S-Adenosyl-homocysteine + H+ + 5-Methylcytosine-49-tRNAs (rxn22198; gapfilling)
S-Adenosyl-L-methionine + Cytidine-34-tRNAs <=> S-Adenosyl-homocysteine + H+ + 2-O-Methylcytidine-34-tRNAs (rxn22199; gapfilling)
S-Adenosyl-L-methionine + 5-carbo-me-ami-me-ur-34-tRNALeu <=> S-Adenosyl-homocysteine + H+ + 5-CarboxyMeAmMe-2-O-MeU34-tRNALeu (rxn22200; gapfilling)
S-Adenosyl-L-methionine + Cytidine-32-tRNAs <=> S-Adenosyl-homocysteine + H+ + 2-O-Methylcytidine-32-tRNAs (rxn22201; gapfilling)
S-Adenosyl-L-methionine + Uridine32-in-tRNA <=> S-Adenosyl-homocysteine + H+ + 2-O-Methyluridine32-tRNA (rxn22202; gapfilling)
S-Adenosyl-L-methionine + cytidine-32-or-guanosine-34-tRNAs <=> S-Adenosyl-homocysteine + 2-O-MeCyt32-or-2-O-MeGuan-34-tRNAs (rxn22203; gapfilling)
S-Adenosyl-L-methionine + Cytidine-56-tRNAs <=> S-Adenosyl-homocysteine + H+ + 2-O-methylcytidine-56-tRNAs (rxn22204; gapfilling)
H2O + Bis(1L-myo-inositol)-3,1'-phosphate 1-phosphate <=> Phosphate + DIP (rxn22209; gapfilling)
3 NADPH + 3 O2 + 2 H+ + 29-norlanosterol => 4 H2O + 3 NADP + Formate + 4alpha-methyl-5alpha-cholesta-8,14,24-trien-3beta-ol (rxn22210; gapfilling)
ATP + CoA + Citronellates => PPi + AMP + Citronellyl-CoA (rxn22228; gapfilling)
5-Methylhex-4-enoyl-CoA + Acceptor <=> (2E)-5-Methylhexa-2,4-dienoyl-CoA + Donor-H2 (rxn22231; gapfilling)
3-Hydroxy-5-methylhex-4-enoyl-CoA + Acceptor <=> 5-Methyl-3-oxo-4-hexenoyl-CoA + Donor-H2 (rxn22232; gapfilling)
O2 + 4-Nitrocatechol + NADH-P-OR-NOP <=> H2O + Nitrite + Hydroxybenzoquinone + NAD-P-OR-NOP (rxn22276; gapfilling)
O2 + 2,3-Dehydro-UWM6 + NADH-P-OR-NOP <=> 2 H2O + 8-methyltetraphene-1,5,6,11,12-pentol + NAD-P-OR-NOP (rxn22288; gapfilling)
NADP + NDP-26-dideoxy-D-threo-4-hexulose <=> NADPH + H+ + NDP-4-dehydro-26-dideoxy-D-glucose (rxn22297; gapfilling)
NDP-26-dideoxy-D-threo-4-hexulose <=> NDP-26-dideoxy-L-erythro-4-hexulose (rxn22298; gapfilling)
NADP + NDP-L-digitoxose <=> NADPH + H+ + NDP-26-dideoxy-L-erythro-4-hexulose (rxn22299; gapfilling)
ATP + Protein-ribulosamines <=> ADP + H+ + Protein-phospho-ribulosamines (rxn22305; gapfilling)
ATP + Protein-psicosamines <=> ADP + H+ + Protein-phospho-psicosamines (rxn22306; gapfilling)
ATP + Protein-fructosamines <=> ADP + H+ + Protein-phospho-fructosamines (rxn22307; gapfilling)
ATP + Protein-erythrulosamines <=> ADP + H+ + Protein-phospho-erythrulosamines (rxn22308; gapfilling)
NAD + 1-hydroxy-2-phosphorylethylphosphonate <=> NADH + 2 H+ + 1-keto-2-phosphorylethylphosphonate (rxn22311; gapfilling)
H2O + Glucotropeolin <=> H+ + beta-D-Glucose + benzylglucosinolate aglycone (rxn22320; gapfilling)
H+ + N,N-Dihydroxy-L-phenylalanine => H2O + CO2 + N-Benzylformamide (rxn22372; gapfilling)
NAD + Dulcose <=> NADH + H+ + L-xylo-3-hexulose (rxn22377; gapfilling)
Dulcose + Acceptor <=> L-Sorbose + Donor-H2 (rxn22379; gapfilling)
H2O + Vinyl acetate <=> Formate + H+ + 2-Propen-1-ol (rxn22381; gapfilling)
H2O + Alpha-D-Galactosides <=> alpha-D-Galactose + RH (rxn22382; gapfilling)
NAD + 2-Dehydro-3-deoxy-L-rhamnonate <=> NADH + H+ + L-2,4-diketo-3-deoxyrhamnonate (rxn22385; gapfilling)
H2O + 2-O-acetyl-Rhamnogalacturns <=> Acetate + Rhamnogalacturonans-I (rxn22387; gapfilling)
H2O + 3-O-acetyl-Rhamnogalacturns <=> Acetate + Rhamnogalacturonans-I (rxn22388; gapfilling)
H2O + N-Acylphosphatidylethanolamines <=> DIACYLGLYCEROL-PYROPHOSPHATE + N-Acylethanolamines (rxn22399; gapfilling)
H2O2 + Donor-H2 <=> 2 H2O + Acceptor (rxn22402; gapfilling)
2 NADPH + O2 + 12,13-DHOA => H2O + 2 NADP + 12,13,17-trihydroxyoctadeca-9-enoate (rxn22451; gapfilling)
NADPH + H+ + 5-phospho-alpha-D-ribose-1-preQ0 => NADP + NH3 + [(1R,2R,3S,4S)-4-{5-cyano-4-oxo-3H-pyrrolo[2,3-d]pyrimidin-7-yl}-2,3-dihydroxycyclopentyl]methyl phosphate (rxn22469; gapfilling)
S-Adenosyl-L-methionine + 3-Polyrenyl-benzene-1-2-diols <=> S-Adenosyl-homocysteine + H+ + 2-Methoxy-6-polyprenyl-phenols (rxn22480; gapfilling)
FR-008-III => PABA -CoA (rxn22485; gapfilling)
Indole-3-carbaldehyde => Indole-3-carboxylate (rxn22528; gapfilling)
2 H2O => 2 Phosphate (rxn22536; gapfilling)
H2O + Levan <=> Sucrose + D-Fructose (rxn22629; gapfilling)
4 O2 + 4,4'-Diapolycopene + 4 Donor-H2 <=> 6 H2O + 4,4'-Diapolycopenedial + 4 Acceptor (rxn22631; gapfilling)
S-Adenosyl-L-methionine + Uridine2479-in-23S-rRNA <=> S-Adenosyl-homocysteine + H+ + 2-O-methyluridine2479-in-23S-rRNA (rxn22634; gapfilling)
S-Adenosyl-L-methionine + Guanine2535-in-23S-rRNA <=> S-Adenosyl-homocysteine + H+ + N1-methylguanine2535-in-23S-rRNA (rxn22635; gapfilling)
H2O + D-Xylonolactone => H+ + D-xylonate (rxn22685; gapfilling)
3alpha-androstanediol + NAD-P-OR-NOP <=> H+ + Androstanolone + NADH-P-OR-NOP (rxn22725; gapfilling)
NADPH + H+ + Enones <=> NADP + LONG-CHAIN-KETONE (rxn22729; gapfilling)
Gellan <=> beta-D-4-Deoxy-delta4-GlcA-(1->4)-beta-D-Glc-(1->4)-alpha-L-Rha-(1->3)-beta-D-Glc (rxn22731; gapfilling)
Ni2+ + CARBON-MONOXIDE-DEHYDROGENASE-APO-FORM <=> Holo-CO-dehydrogenases (rxn22749; gapfilling)
NADPH + H+ + 1-buten-3-one => NADP + MEK (rxn22752; gapfilling)
NADPH + H+ + 1-penten-3-one => NADP + 1-pentan-3-one (rxn22755; gapfilling)
NADPH + H+ + (E)-2-hexen-4-one => NADP + 3-hexanone (rxn22757; gapfilling)
H2O + Pullulans <=> Amylotriose (rxn22763; gapfilling)
H2O => Chitobiose (rxn22768; gapfilling)
H2O + beta-homovaline-beta-homoalanine-beta-homoleucine <=> L-beta-Leucine + beta-homoalanine-beta-homoleucine (rxn22777; gapfilling)
H2O + Pyrrole-2-carboxylate => H2CO3 + Pyrroles (rxn22787; gapfilling)
NAD + H+ + Reduced-2-4Fe-4S-Ferredoxins <=> NADH + Oxidized-2-4Fe-4S-Ferredoxins (rxn22825; gapfilling)
S-Adenosyl-L-methionine + Uridine44-in-tRNA-Ser <=> S-Adenosyl-homocysteine + H+ + 2-O-Methyluridine44-tRNASer (rxn22828; gapfilling)
S-Adenosyl-L-methionine + Guanine10-in-tRNA <=> S-Adenosyl-homocysteine + H+ + tRNA-Containing-N2-Methylguanine-10 (rxn22829; gapfilling)
2 S-Adenosyl-L-methionine + Guanine10-in-tRNA <=> 2 S-Adenosyl-homocysteine + 2 H+ + tRNA-Containing-N2-dimethylguanine-10 (rxn22832; gapfilling)
S-Adenosyl-L-methionine + Guanine26-in-tRNA <=> S-Adenosyl-homocysteine + H+ + tRNA-Containing-N2-Methylguanine-26 (rxn22833; gapfilling)
2 S-Adenosyl-L-methionine + Guanine26-in-tRNA <=> 2 S-Adenosyl-homocysteine + 2 H+ + tRNA-Containing-N2-dimethylguanine-26 (rxn22835; gapfilling)
S-Adenosyl-L-methionine + Guanine26-Guanine27-in-tRNAs <=> S-Adenosyl-homocysteine + H+ + tRNA-Containing-N2-Methylgua-26-Gua27 (rxn22836; gapfilling)
4 S-Adenosyl-L-methionine + Guanine26-Guanine27-in-tRNAs <=> 4 S-Adenosyl-homocysteine + 4 H+ + tRNA-Containing-N2-DiMeGua-26-DiMeGua27 (rxn22840; gapfilling)
1,2-(9Z-octadecenoyl)-sn-glycero-3-phosphocholine <=> 2 H+ + 1-18:2-2-18:1-phosphatidylcholine (rxn22846; gapfilling)
1,2-(9Z-octadecenoyl)-sn-glycero-3-phosphocholine <=> 2 H+ + 1-(9Z-octadecenoyl)-2-(9Z,12Z-octadecadienoyl)-sn-glycero-3-phosphocholine (rxn22847; gapfilling)
1-Hexadecanoyl-2-(9Z-octadecenoyl)-sn-glycero-3-phosphocholine <=> 2 H+ + 1-16:0-2-18:2-phosphatidylcholine (rxn22856; gapfilling)
H+ + Pyrrole-2-carboxylate => CO2 + Pyrroles (rxn22858; gapfilling)
H2O + Xyl-alpha(1,6)-Glc => beta-D-Glucose + alpha-D-Xylose (rxn22870; gapfilling)
S-Adenosyl-L-methionine + dTDP-4-amino-2,3,4,6-tetradeoxy-D-glucose <=> S-Adenosyl-homocysteine + H+ + TDP-N-monodesmethyl-D-forosamine (rxn22874; gapfilling)
NADPH + O2 + H+ + (+)-7-iso-JA-L-Ile => H2O + NADP + (3R, 7S)-12-OH-JA-Ile (rxn22887; gapfilling)
H2O + Porphyrans <=> LS6-G + Neoagaro-oligosaccharides (rxn22888; gapfilling)
H2O + agarohexaose => agarotriose + neoagarotriose (rxn22892; gapfilling)
H2O + 3,6-anhydro-alpha-L-galactopyranosyl-(1->3)-D-galactose => beta D-Galactose + 3,6-anhydro-alpha-L-galactopyranose (rxn22894; gapfilling)
H2O + neoagarotetraose => 3,6-anhydro-alpha-L-galactopyranose + agarotriose (rxn22895; gapfilling)
H2O + neoagarohexaose => 3,6-anhydro-alpha-L-galactopyranose + agaropentaose (rxn22898; gapfilling)
H2O + 1-3-Diacylglycerols <=> Fatty-Acids + Monoacylglycerols (rxn22901; gapfilling)
NAD + Reduced-Flavins <=> NADH + 2 H+ + Oxidized- (rxn22911; gapfilling)
NAD + 7(8) 7'(8')-tetrahydrojusticidin B <=> NADH + H+ + 7(8)-dihydrojusticidin B (rxn22915; gapfilling)
56-Dihydrouracil16-in-tRNAs + NAD-P-OR-NOP <=> H+ + NADH-P-OR-NOP + Uracil16-in-tRNAs (rxn22917; gapfilling)
56-Dihydrouracil17-in-tRNAs + NAD-P-OR-NOP <=> H+ + NADH-P-OR-NOP + Uracil17-in-tRNAs (rxn22918; gapfilling)
56-Dihydrouracil20-in-tRNAs + NAD-P-OR-NOP <=> H+ + NADH-P-OR-NOP + Uracil20-in-tRNAs (rxn22919; gapfilling)
56-Dihydrouracil47-in-tRNAs + NAD-P-OR-NOP <=> H+ + NADH-P-OR-NOP + Uracil47-in-tRNAs (rxn22920; gapfilling)
S-Adenosyl-L-methionine + Guanine37-in-tRNA <=> S-Adenosyl-homocysteine + H+ + tRNA-Containing-N1-Methylguanine-37 (rxn22921; gapfilling)
S-Adenosyl-L-methionine + Guanine9-in-tRNA <=> S-Adenosyl-homocysteine + H+ + tRNA-Containing-N1-Methylguanine-9 (rxn22922; gapfilling)
S-Adenosyl-L-methionine + carbo-me-ur-34-tRNA <=> S-Adenosyl-homocysteine + 5-2-me-oxy-2-oxo-et-ur-34-tRNA (rxn22924; gapfilling)
S-Adenosyl-L-methionine + 16S-rRNA-cytidine1409 <=> S-Adenosyl-homocysteine + H+ + 16S-rRNA-2-O-methylcytidine1409 (rxn22925; gapfilling)
S-Adenosyl-L-methionine + 23S-rRNA-cytidine-1920 <=> S-Adenosyl-homocysteine + H+ + 23S-rRNA-2-O-methylcytidine1920 (rxn22926; gapfilling)
S-Adenosyl-L-methionine + 23S-rRNA-adenosine-1067 <=> S-Adenosyl-homocysteine + H+ + 23S-rRNA-2-O-methyladenosine1067 (rxn22927; gapfilling)
2 S-Adenosyl-L-methionine + 23S-rRNA-adenine-2503 <=> S-Adenosyl-homocysteine + L-Methionine + 5'-Deoxyadenosine + 23S-rRNA-8-methyladenine2503 (rxn22928; gapfilling)
S-Adenosyl-L-methionine + tRNA-Adenine-58 <=> S-Adenosyl-homocysteine + tRNA-Containing-N1-MethylAdenine-58 (rxn22929; gapfilling)
2 S-Adenosyl-L-methionine + Adenine57-Adenine58-tRNAs <=> 2 S-Adenosyl-homocysteine + N1-MeAdenine57-MeAdenine58-tRNAs (rxn22931; gapfilling)
S-Adenosyl-L-methionine + tRNA-Adenine-9 <=> S-Adenosyl-homocysteine + tRNA-Containing-N1-MethylAdenine-9 (rxn22932; gapfilling)
S-Adenosyl-L-methionine + tRNA-Adenine-22 <=> S-Adenosyl-homocysteine + tRNA-Containing-N1-MethylAdenine-22 (rxn22933; gapfilling)
56-Dihydrouracil20a-in-tRNAs + NAD-P-OR-NOP <=> H+ + NADH-P-OR-NOP + Uracil20a-in-tRNAs (rxn22935; gapfilling)
56-Dihydrouracil20b-in-tRNAs + NAD-P-OR-NOP <=> H+ + NADH-P-OR-NOP + Uracil20b-in-tRNAs (rxn22936; gapfilling)
S-Adenosyl-L-methionine + Pro-tRNA-Cytidine4 <=> S-Adenosyl-homocysteine + H+ + Pro-tRNA-2-O-MeCytidine4 (rxn22937; gapfilling)
S-Adenosyl-L-methionine + Cytidine4-tRNAGly-GCC <=> S-Adenosyl-homocysteine + H+ + 2-O-MeCytidine4-tRNAGLY-GCC (rxn22938; gapfilling)
S-Adenosyl-L-methionine + His-tRNA-Adenosine4 <=> S-Adenosyl-homocysteine + H+ + His-tRNA-2-O-MeAdenosine4 (rxn22939; gapfilling)
S-Adenosyl-L-methionine + Val-tRNA1-Adenine37 <=> S-Adenosyl-homocysteine + H+ + Val-tRNA1-N6-MeAdenine37 (rxn22940; gapfilling)
L-Cysteine-Desulfurases-with-Prosequence <=> L-Cysteine-Desulfurases + Peptides (rxn22942; gapfilling)
Carotenoid-psi-end-group <=> Carotenoid-epsilon-end-group (rxn22948; gapfilling)
Carotenoid-psi-end-group <=> Carotenoid-beta-end-group (rxn22949; gapfilling)
21S-rRNA-uridine-2819 <=> 21S-rRNA-Pseudouridine-2819 (rxn22951; gapfilling)
Uridine31-in-tRNA <=> tRNA-pseudouridine-31 (rxn22952; gapfilling)
tRNA-with-uridine-54 <=> tRNA-pseudouridine-54 (rxn22953; gapfilling)
ATP + 2 H+ + p-his-tRNAS <=> PPi + App-his-tRNAs (rxn22955; gapfilling)
O2 + cis-5-enoyl-CoA <=> H2O2 + trans-2-cis-5-dienoyl-CoA (rxn22963; gapfilling)
NADPH + (R)-3-hydroxyvaleryl-CoA => NADP + 3 H+ + beta-ketovaleryl-CoA (rxn23002; gapfilling)
2 H2O + methylthioacryloyl-CoA => CoA + CO2 + Acetaldehyde + MTTL (rxn23011; gapfilling)
H2O + Dietary-retinyl-esters <=> H+ + Retinol + Long-Chain-Fatty-Acids (rxn23016; gapfilling)
NADPH + O2 + H+ + ent-Isokaurene => H2O + NADP + ent-kaur-15-en-17-oate (rxn23037; gapfilling)
H2O + N-Formyl-4-amino-5-aminomethyl-2-methylpyrimidine <=> Formate + 4-Amino-5-aminomethyl-2-methylpyrimidine (rxn23044; gapfilling)
S-Adenosyl-L-methionine + 3prime-Hydroxy-Flavones <=> S-Adenosyl-homocysteine + 3prime-Methoxy-Flavones (rxn23047; gapfilling)
H2O + Archaeal-Preflagellins <=> Archaeal-Flagellins + Leader-Sequences (rxn23049; gapfilling)
H2O + Chitodextrins <=> Chitobiose (rxn23051; gapfilling)
H2O + Chitodextrins <=> chitotriose (rxn23053; gapfilling)
H2O + beta-D-glucosaminyl-(1->4)-beta-D-glucosamine-6-phosphate => GLUM + D-Glucosamine phosphate (rxn23060; gapfilling)
H2O + (E)-S-(1-butenyl) cysteine S-oxide <=> NH3 + Pyruvate + 1-butenesulfenate (rxn23062; gapfilling)
NADP + 1,3-eicosanediol, 2-amino- <=> NADPH + H+ + 2-amino-1-hydroxyicosan-3-one (rxn23070; gapfilling)
NADP + L-threo-DHS <=> NADPH + H+ + 3-Dehydrosphinganine (rxn23074; gapfilling)
NADPH + O2 + H+ + (S)-beta-Macrocarpene => H2O + NADP + [4-(5,5-dimethylcyclohex-1-en-1-yl)-cyclohex-1-en-1-yl] methanol (rxn23084; gapfilling)

These steps belong to the pathway Other reactions. (part 6 of 37)